A KEGG ortholog group

Reactions catalysed
* 4'-O-Demethylrebeccamycin + S-Adenosyl-L-methionine <=> Rebeccamycin + S-Adenosyl-L-homocysteine (R09569)

Pathways
* Staurosporine biosynthesis (map00404)
* Metabolic pathways (map01100)
* Biosynthesis of secondary metabolites (map01110)

Modules
* Rebeccamycin biosynthesis, tryptophan => rebeccamycin (M00789)

Functional classification
* Enzymes > 2. Transferases > 2.1  Transferring one-carbon groups > 2.1.1  Methyltransferases > 2.1.1.164  this ortholog

The ortholog described above: demethylrebeccamycin-D-glucose O-methyltransferase
KEGG ortholog K19889
Symbol: rebM
EC: 2.1.1.164

References
* Singh S et al. Structure and mechanism of the rebeccamycin sugar 4'-O-methyltransferase RebM. J Biol Chem 283:22628-36 (2008) doi:10.1074/jbc.M800503200
